Organism: Arabidopsis thaliana
Source: PlantGSEA

Genes (68):
LTL1, PSAF, GUN5, HEME1, AT3G47650, GSA2, LHCB2.3, PnsL4, PSAN, PSBP-1, HCF107, XTH7, LTP6, POR C, PSBQ-2, FADA, GUN4, CAO, ATPD, FSD1, AT1G29660, LHCB3, CA1, RPT2, AIR1,
COL2, PSAK, GSTU20, LHB1B2, ELIP2, PnsL1, AT3G15520, LSF1, PSAH2, PSAH-1, PSAD-2, MET1, PCB2, NTRC, CAB3, PSY, LHCB6, PTAC16, AT3G19480, LP1, TT4, SDD1, PPD5, AT5G48490, GLYR2,
BBX14, Cpn60beta2, HCEF1, LHCB2.2, PSB28, FBA1, AT2G43560, LQY1, PSAO, Tic62, LHCB4.2, HEMA1, CSP41A, PSBO2, PHR2, LHCA1, AT1G28570, CRD1

Set: LORRAIN_GO_PIF4PIF5_UP
Up-regulated gene Ontology (GO) terms enriched in the pif4pif5-affected genes. (Table S2 PubmedID:19619162)
Collection: Literature
